DNA replication initiation

Organism: Homo sapiens
Source: Reactome R-HSA-68952; GO: DNA replication initiation (GO:0006270)

Part of: Synthesis of DNA

DNA polymerases are not capable of de novo DNA synthesis and require synthesis of a primer, usually by a DNA-dependent RNA polymerase (primase) to begin DNA synthesis. In eukaryotic cells, the primer is synthesized by DNA polymerase alpha:primase. First, the DNA primase portion of this complex synthesizes approximately 6-10 nucleotides of RNA primer and then the DNA polymerase portion synthesizes an additional 20 nucleotides of DNA (Frick & Richardson 2002; Wang et al 1984).
PMID: 6693436, 11395402

Steps in order:

1. The primase component of DNA polymerase:primase synthesizes a 6-10 nucleotide RNA primer at the origin
At the beginning of this reaction, 1 molecule of 'DNA polymerase alpha:primase:DNA polymerase alpha:origin complex', and 1 molecule of 'NTP' are present. At the end of this reaction, 1 molecule of 'DNA polymerase epsilon', and 1 molecule of 'RNA primer:origin duplex:DNA polymerase alpha:primase complex' are present.
This reaction takes place in the 'nucleus' and is mediated by the 'DNA-directed RNA polymerase activity' of 'DNA polymerase alpha:primase'.
DNA polymerase alpha:primase:DNA polymerase alpha:origin complex + NTP(4-) → DNA polymerase epsilon + RNA primer:origin duplex:DNA polymerase alpha:primase complex
Location: nucleoplasm
Enzyme or catalyst: DNA polymerase alpha:primase:DNA polymerase alpha:origin complex, DNA-directed RNA polymerase activity (active unit: primosome) (EC 2.7.7.6)
Where:
  DNA polymerase alpha:primase:DNA polymerase alpha:origin complex = complex of primosome, DNA polymerase epsilon:origin complex
  primosome = complex of POLA2, POLA1, PRIM1:PRIM2
  PRIM1:PRIM2 = complex of PRIM2, PRIM1
  DNA polymerase epsilon:origin complex = complex of origin of replication, DNA polymerase epsilon
  DNA polymerase epsilon = complex of POLE2, POLE4, POLE, POLE3
  NTP(4-) = nucleoside 5'-triphoshate(4-)
  RNA primer:origin duplex:DNA polymerase alpha:primase complex = complex of primosome, origin of replication, RNA primer
PMID: 6693436
Follows, from another pathway: DNA polymerase alpha:primase binds at the origin (in Activation of the pre-replicative complex)
Followed by: step 2
Leads on, in another pathway, to: Decitabine triphosphate incorporates into DNA (in Defective pyroptosis)

2. The polymerase component of DNA polymerase alpha:primase synthesizes a 20-nucleotide primer at the origin
At the beginning of this reaction, 1 molecule of 'dTTP', 1 molecule of 'dGTP', 1 molecule of 'dATP', 1 molecule of 'RNA primer:origin duplex:DNA polymerase alpha:primase complex', and 1 molecule of 'dCTP' are present. At the end of this reaction, 1 molecule of 'RNA primer-DNA primer:origin duplex' is present.
This reaction takes place in the 'nucleus' and is mediated by the 'DNA-directed DNA polymerase activity' of 'DNA polymerase alpha:primase'.
dGTP + RNA primer:origin duplex:DNA polymerase alpha:primase complex + dATP + TTP + dCTP → RNA primer-DNA primer:origin duplex
Location: nucleoplasm
Enzyme or catalyst: primosome, DNA-directed DNA polymerase activity (EC 2.7.7.7)
Where:
  TTP = dTTP(4-)
  RNA primer-DNA primer:origin duplex = complex of RNA primer:origin duplex:DNA polymerase alpha:primase complex, DNA primer
PMID: 6094569
Leads on, in another pathway, to: RFC binding displaces Pol Alpha (in Polymerase switching); Detection of damage during initiation of DNA synthesis in S-phase (in Inhibition of replication initiation of damaged DNA by RB1/E2F1)

Genes (8): POLA1, POLA2, POLE, POLE2, POLE3, POLE4, PRIM1, PRIM2